# ARHGAP26 (Rho GTPase activating protein 26)

Organism: Homo sapiens
Source: PhosphoSitePlus regulatory sites

Modified sites with a known effect (3):
- S668 phosphorylation: NSLPPNPsPTSPLSP | process: autophagy, induced | note: induces mitophagy | PMID 38474413
- T670 phosphorylation: LPPNPSPtSPLSPSW | function: phosphorylation | process: autophagy, induced | note: induces mitophagy; primes phosphorylation at S668 and S671 | PMID 38474413
- S671 phosphorylation: PPNPSPTsPLSPSWP | process: autophagy, induced | note: induces mitophagy | PMID 38474413

Protein type: GAP; GAP, Rac/Rho; Motility/polarity/chemotaxis; Oncoprotein
UniProt: Q9UNA1
